Caption: CGA biosynthetic pathways. The CGA biosynthetic pathways are numbered as 1, 2, 3, and 4. Black arrows—Common biosynthetic pathways; Blue arrows—CGA biosynthetic pathway 1; Yellow arrows—CGA biosynthetic pathway 2; Purple arrows—CGA biosynthetic pathway 3; Green arrows—CGA biosynthetic pathway 4; PAL—phenylalanine ammonia-lyase; C4H—cinnamate 4-hydroxylase; 4CL—4-coumarate-CoA ligase; HCT—hydroxycinnamoyl-CoA shikimate/quinate hydroxycinnamoyl transferase; HQT—hydroxycinnamoyl-CoA: quinate hydroxycinnamoyl transferase; C3H—p-coumarate 3-hydroxylase; C3′H—coumaroyl shikimate 3′-hydroxylase; UGCT—UDP glucose: cinnamate glucosyltransferase; HCGQT—hydroxycinnamoyl glucose: quinate hydroxycinnamoyl transferase; CSE—caffeoyl shikimate esterase
Paper: Biosynthetic Mechanisms of Plant Chlorogenic Acid from a Microbiological Perspective. Jiasi Zhong, et al. Microorganisms. 2025 May;13(5). PMC12114604, F2
Pathway figure: CGA biosynthetic pathways
